Level of organisation: Cellular
Cell type: eukaryotic cell
Component: process signaling (GO:0023052), object TGF-beta (PR:000000046), action increased
Upstream events: Activation, JAK/STAT pathway; Latent Transforming growth Factor beta expression; Inactivation of PPARγ
Downstream events: Reproductive failure; Epithelial Mesenchymal Transition

Name: Activation, TGF-beta pathway
Key event 1283, AOP-Wiki

Part of:
- Janus kinase (JAK)/Signal transducer and activator of transcription (STAT) and Transforming growth factor (TGF)-beta pathways activation leading to reproductive failure (AOP 208, as key event)
- Toll-like receptor 4 activation and peroxisome proliferator-activated receptor gamma inactivation leading to pulmonary fibrosis (AOP 347, as key event)
- Calcineurin inhibitor induced nephrotoxicity leading to kidney failure (AOP 622, as key event)